Possible Homo sapiens genes, matched automatically to the figure's text: CTSE, HADH, CYP2B6, AN, ABCB6, CXCR1

Caption: A suggested metabolic pathway of PFOS by the bacterial consortium containing MAG1 and MAG2
Paper: Metagenome‐Assembled Genomes and Metatranscriptome Analysis of Perfluorooctane Sulfonate‐Reducing Bacteria Enriched From Activated Sludge. Sovannlaksmy Sorn, et al. Environ Microbiol. 2025 Apr 01;27(4). PMC11962240, F6
Pathway figure: Metagenome‐Assembled Genomes and Metatranscriptome Analysis of Perfluorooctane Sulfonate‐Reducing Bacteria Enriched From Activated Sludge
